Model of Stat3, Ascl1a, and Lin28a in inducing maximal Müller glial proliferation in the light-damaged zebrafish retina
Stat3 Defines Three Populations of Müller Glia and Is Required for Initiating Maximal Müller Glia Proliferation in the Regenerating Zebrafish Retina. Craig M. Nelson, et al. J Comp Neurol. ;520(18):4294-4311. PMC3478445, F12

Model of Stat3, Ascl1a, and Lin28a in inducing maximal Müller glial proliferation in the light-damaged zebrafish retina. In the light-damaged zebrafish retina, there are three groups of Müller glia (Primary and Secondary Proliferating Müller glia and Quiescent Müller glia). Cell death produces a damage signal to the Primary Proliferating Müller glia (PPMg) and possibly the other two Müller glia groups. This signal activates Lin28a, which activates Ascl1a and induces the PPMg to reenter the cell cycle (in a Stat3-independent manner). Ascl1a then activates Stat3 expression in the PPMg, which is necessary to generate a signal to the Secondary Proliferating Müller glia (SPMg). This signal to the SPMg, which may be HB-EGF (Ramachandran et al., 2012), activates the Lin28a pathway again to drive the SPMg to reenter the cell cycle. Thus, the SPMg proliferation is dependent on Stat3 expression in the PPMg. The Quiescent Müller glia (QMg) express Stat3, but not Ascl1a and do not proliferate. It is unclear if the damage signal induces Stat3 expression in the QMg or if another mechanism induces the Stat3 expression.

Text mining of the figure suggests these Homo sapiens genes: LIN28A, HBEGF, STAT3
